MNXR163759: reaction in the MetaNetX namespace

Reaction: CDP-L-ribitol + Phospho-core M3 = CMP + G13093
Not balanced or not checked.
Compounds:
- CDP-L-ribitol (MNXM1092685; chebi:57608), C14H23N3O15P2, charge -2, SMILES NC1=NC(=O)N([C@@H]2O[C@H](COP(=O)([O-])OP(=O)([O-])OC[C@@H](O)[C@@H](O)[C@@H](O)CO)[C@@H](O)[C@H]2O)C=C1
- Phospho-core M3 (MNXM680520; keggG:G13092)
- CMP (MNXM1103302; chebi:60377), C9H12N3O8P, charge -2, SMILES NC1=NC(=O)N([C@@H]2O[C@H](COP(=O)([O-])[O-])[C@@H](O)[C@H]2O)C=C1
- G13093 (MNXM521710; keggG:G13093)
EC numbers: 2.7.8.-

The same reaction in each source database:
- KEGG R12294: Phospho-core M3 + CDP-ribitol <=> G13093 + CMP
